Matn4 (MGI:MGI:1328314)
Organism: Mus musculus
Type: Gene Ontology causal activity model

Annotated activities:
- Matn4 acts causally upstream of or within response to axon injury [PMID 19295126]